Pathway: AMP biosynthesis via salvage pathway
Organism: Rhodopseudomonas palustris (strain BisB5)

Class: Purine metabolism

Sub-pathway: AMP from adenine
Step 1 of 1: Adenine phosphoribosyltransferase, gene apt (RPD_4212), UniProt Q130R0, EC 2.4.2.7
  AMP + diphosphate = 5-phospho-alpha-D-ribose 1-diphosphate + adenine [RHEA:16609]
  Location: Cytoplasm
  Evidence for the pathway: by sequence model
